Pathway: 3-deoxy-D-manno-octulosonate biosynthesis
Organism: Campylobacter jejuni subsp. jejuni serotype O:23/36 (strain 81-176)

Class: Carbohydrate biosynthesis

Sub-pathway: 3-deoxy-D-manno-octulosonate from D-ribulose 5-phosphate
Step 2 of 3: 2-dehydro-3-deoxyphosphooctonate aldolase, gene kdsA (CJJ81176_0407), UniProt A1VYA4, EC 2.5.1.55
  D-arabinose 5-phosphate + phosphoenolpyruvate + H2O = 3-deoxy-alpha-D-manno-2-octulosonate-8-phosphate + phosphate [RHEA:14053]
  Location: Cytoplasm
  Evidence for the pathway: by sequence model
